MNXR110075: reaction in the MetaNetX namespace

Reaction: CMP (MNXM1103302) + Sialyl-6-paragloboside (MNXM731257) = CMP-N-acetylneuraminate (MNXM728327) + Paragloboside (MNXM729633)
Not balanced or not checked.
EC numbers: 2.4.99.-

The same reaction in each source database:
- KEGG R06215: CMP-N-acetylneuraminate + Paragloboside <=> CMP + Sialyl-6-paragloboside
